Candidate Homo sapiens genes, from OCR of the figure and alias matching: CBLIF, TNFSF11, IL10, BTF3P11, TNFRSF11B, TNF, RESF1, PTH, PTRH2, CD8A, CD8B, MLST8, WNT1, WNT2, WNT2B, WNT3, WNT3A, WNT4, WNT6, WNT7A, WNT7B, WNT8A, WNT8B, WNT9A, WNT9B, WNT10A, WNT10B, WNT11, WNT16, WNT5A, WNT5B, NPC2, TBC1D32, GNG10, GNG11, GNG12, GNG13, GNG2, GNG3, GNG4, GNG5, GNG7, GNG8, GNGT1, GNGT2

Caption: Gut microbiota regulates bone metabolism through three pathways. Note: In immune regulation, Th17 cells are induced and differentiated by specific components of the intestinal microbiota, such as SFB, E. lenta, and Bifidobacterium adolescens, thereby promoting osteoclastogenesis via receptor activator of nuclear factor-κB ligand (RANKL) signaling. Meanwhile, Treg cells, under the influence of intestinal Clostridium species, secrete anti-inflammatory cytokines including IL-4, IL-10, and TGF-β to suppress osteoclast activity and promote osteogenesis. In terms of hormonal regulation, estrogen metabolism is modulated by GUS enzymes associated with Lactobacillus and other gut microbiota. Parathyroid hormone (PTH) facilitates bone loss mediated by Th17 cells through the action of intestinal SFB, while requiring intestinal butyrate to enhance osteogenesis via the Treg/CD8 + T cell-WNT10b pathway. Dysbiosis of the intestinal microbiota may also impact bone metabolism through 5-HT synthesis pathways. Among the intestinal metabolites, acetic acid inhibits osteocalcin secretion, whereas propionic acid and butyric acid exert protective effects against ovariectomy-induced bone loss. Collectively, the intestinal microbiota and its metabolites regulate the equilibrium between osteogenesis and osteoclastogenesis via immune, hormonal, and other physiological pathways
Paper: A review of the relationship between gut microbiota and osteoporosis in high altitude environments. Yajun Qiao, et al. J Health Popul Nutr. 2025;44(NA). PMC12235887, F1
Pathway figure: Gut microbiota regulates bone metabolism through three pathways
